MNXR203730: reaction in the MetaNetX namespace

Reaction: L-lysyl-[protein] (MNXM1091310) + isonicotinyl-CoA (MNXM1412628) = N(6)-isonicotinyl-L-lysyl-[protein] (MNXM1563536) + CoA (MNXM727276)
Not balanced or not checked.
Compounds:
- L-lysyl-[protein] (MNXM1091310; rheaG:9752)
- isonicotinyl-CoA (MNXM1412628; chebi:233145), C27H35N8O17P3S, charge -4, SMILES CC(C)(COP(=O)([O-])OP(=O)([O-])OC[C@H]1O[C@@H](N2C=NC3=C2N=CN=C3N)[C@H](O)[C@@H]1OP(=O)([O-])[O-])[C@@H](O)C(=O)NCCC(=O)NCCSC(=O)C1=CC=NC=C1
- N(6)-isonicotinyl-L-lysyl-[protein] (MNXM1563536; rheaG:20155)
- CoA (MNXM727276; chebi:57287), C21H32N7O16P3S, charge -4, SMILES CC(C)(COP(=O)([O-])OP(=O)([O-])OC[C@H]1O[C@@H](N2C=NC3=C2N=CN=C3N)[C@H](O)[C@@H]1OP(=O)([O-])[O-])[C@@H](O)C(=O)NCCC(=O)NCCS

The same reaction in each source database:
- Rhea 83539: isonicotinyl-CoA + L-lysyl-[protein] = N(6)-isonicotinyl-L-lysyl-[protein] + CoA + H(+)
